SUF2 (SGD:S000006678)
GO-CAM causal activity model. Organism: Saccharomyces cerevisiae S288C.

Annotated activities:
- SUF2 acts in translational elongation [PMID 9023104]
- SUF2 has triplet codon-amino acid adaptor activity [PMID 9023104]
Other statements:
- SUF2 (located in cytosol) [PMID 9023104]